Organism: Treponema pallidum subsp. pallidum (strain SS14)

Sub-pathway: dUMP from dCTP (dUTP route)
Step 2 of 2: Deoxyuridine 5'-triphosphate nucleotidohydrolase, gene dut (TPASS_0885), UniProt B2S4C2, EC 3.6.1.23
  dUTP + H2O = dUMP + diphosphate + H(+) [RHEA:10248]
  Cofactors: Mg(2+)
  Function: This enzyme is involved in nucleotide metabolism: it produces dUMP, the immediate precursor of thymidine nucleotides and it decreases the intracellular concentration of dUTP so that uracil cannot be incorporated into DNA.
  Evidence for the pathway: by sequence model

Pathway: dUMP biosynthesis (pyrimidine metabolism) in Treponema pallidum subsp. pallidum (strain SS14).
